Tor1b (MGI:MGI:1353605)
GO-CAM causal activity model. Organism: Mus musculus.

Annotated activities:
- Tor1b has identical protein binding [sequence orthology: PMID 20015956]
- Tor1b has identical protein binding; input Tor1b; occurs in liver [physical interaction: PMID 20015956]
- Tor1b acts causally upstream of or within nuclear membrane organization (occurs in fibroblast) [genetic interaction: PMID 20457914]
- Tor1b acts causally upstream of or within nuclear membrane organization (occurs in neuron) [genetic interaction: PMID 20457914]
- Tor1b has protein binding; input Tor1aip1 [physical interaction: PMID 20457914]
Other statements:
- Tor1b (located in cytoplasm) [direct assay: PMID 11730696]
- Tor1b (located in endoplasmic reticulum lumen) [sequence orthology: PMID 20015956]
- Tor1b (located in nuclear envelope (part of fibroblast)) [direct assay: PMID 20457914]